Acetone (cpd00178) in ModelSEED biochemistry

formula C3H6O, charge 0, mass 58.0; SMILES CC(C)=O; InChIKey CSCPPACGZOOCGX-UHFFFAOYSA-N

Synonyms: 2-Propanone; 2-propanone; Aceton; Azeton; Dimethyl ketone; Dimethylketon; Propanon; Pyroacetic ether

KEGG C00207; MetaCyc ACETONE; ChEBI 15347; BiGG acetone

Formed in:
- O2 + 2 2-Nitropropane => 2 Nitrite + 2 Acetone (rxn00019, EC 1.13.11.32)
- H+ + Acetoacetate => CO2 + Acetone (rxn00995, EC 4.1.1.4)
- Acetone cyanhydrin <=> HCN + Acetone (rxn01131, EC 4.1.2.46)
- O2 + 2 Atrazine => 2 Acetone + 2 Deisopropylatrazine (rxn03850, EC 1.14.15.-)
- O2 + 2 Deethylatrazine => 2 Acetone + 2 Deisopropyldeethylatrazine (rxn03854, EC 1.14.15.-)
- NADPH + O2 + H+ + Marmesin => 2 H2O + NADP + Acetone + Ficusin (rxn11741, EC 1.14.13.102)
- Farnesyldiphosphate => PPi + Acetone + Geosmin (rxn12184, EC 4.2.3.-)
- 0.5 O2 + 2-Nitropropane => Nitrite + Acetone (rxn12295)
- NADPH + O2 + H+ + (+)-Columbianetin => 2 H2O + NADP + Acetone + Angelicin (rxn15897, EC 1.14.13.115)
- O2 + 2 H+ + Atrazine => H2O + Acetone + Deisopropylatrazine (rxn20726)
- Germacradienol <=> Acetone + (1S,4aS,8aS)-1,4a-dimethyl-1,2,3,4,4a,5,6,8a-octahydronaphthalene (rxn25599, EC 4.1.99.16)
- NADPH + O2 + H+ + Columbianetin => 2 H2O + NADP + Acetone + Angelicin (rxn25768, EC 1.14.13.115)
- NAD + 2-Propanol <=> NADH + H+ + Acetone (rxn40442, EC 1.1.1.M22)
- O2 + Atrazine + Donor-H2 <=> H2O + Acetone + Deisopropylatrazine + Acceptor (rxn41953)
- O2 + Columbianetin + Reduced flavin <=> 2 H2O + H+ + Acetone + Angelicin + Flavin (rxn42636, EC 1.14.14.148)
- O2 + Marmesin + Reduced flavin <=> 2 H2O + H+ + Acetone + Ficusin + Flavin (rxn46202, EC 1.14.14.141)
- O2 + Marmesin + reduced [NADPH--hemoprotein reductase] <=> 2 H2O + H+ + Acetone + Ficusin + oxidized [NADPH--hemoprotein reductase] (rxn49272)
- O2 + (+)-Columbianetin + reduced [NADPH--hemoprotein reductase] <=> 2 H2O + H+ + Acetone + Angelicin + oxidized [NADPH--hemoprotein reductase] (rxn49795)
- 2-Propanol + 2 Fe(III)-[cytochrome c] <=> 2 H+ + Acetone + 2 Fe(II)-[cytochrome c] (rxn55212)
- 2 O2 + H+ + Donor-H2 + 4-farnesyl-3,5-dihydroxy-6-methylphthalide <=> H2O + Acetone + Sulfur-Acceptors + (4E,8E)-10-(4,6-dihydroxy-7-methyl-3-oxo-1,3-dihydro-2-benzofuran-5-yl)-4,8-dimethyldeca-4,8-dienoate (rxn56143)
- 2-hydroxy-2-methylpropanoyl-CoA <=> Acetone + Formyl-CoA (rxn56711)
- Pyruvate + H+ + 2-Aminoisobutyric acid => CO2 + L-Alanine + Acetone (rxn60210)
Consumed in:
- NADPH + H+ + Acetone <=> NADP + 2-Propanol (rxn01130, EC 1.1.1.80)
- Acetone + Pyruvate oxime <=> Pyruvate + Acetoxime (rxn02691, EC 2.6.3.1)
- 2 H2O + ATP + CO2 + Acetone <=> 2 Phosphate + AMP + 3 H+ + Acetoacetate (rxn04000, EC 6.4.1.6)
- PPi + Acetone + Geosmin => 2 H2O + Farnesyldiphosphate (rxn14255, EC 4.2.3.-)
- Acetone + Geosmin => H2O + Germacradienol (rxn16329, EC 4.1.99.16)
- Acetone + pyruvic oxime <=> Pyruvate + Acetoxime (rxn20497, EC 2.6.3.1)
- O2 + Acetone + Reduced-Flavoproteins <=> H2O + H+ + Acetol + Oxidized-Flavoproteins (rxn25044, EC 1.14.14.1)
- NADPH + O2 + H+ + Acetone => H2O + NADP + Devoton (rxn40443, EC 1.14.13.226)
- O2 + Acetone + Reduced flavin <=> H2O + H+ + Acetol + Flavin (rxn43476)
- NADH + O2 + H+ + Acetone => H2O + NAD + Acetol (rxn47406)
- Acetone + 2-(hydroxyimino)propanoate <=> Pyruvate + Acetoxime (rxn48695)
- 3 H2O + 2 ATP + Acetone + H2CO3 => 4 Phosphate + 2 AMP + 4 H+ + Acetoacetate (rxn49204)